Relations of Homo sapiens SAA2 in Comparative Toxicogenomics Database, through Pathway Commons
Gene-to-gene relations here were derived automatically, often by joining two papers through a shared chemical. They need not mean that one gene acts on the other.

SAA2 has its expression controlled by IL6; OSM; TGFB1 [PMID 30165855].
SAA2 is affected by 17beta-estradiol [PMID 17404688, 30165855]; Mercury [PMID 16823088]; O-methyleugenol [PMID 32234424]; aflatoxin B1 [PMID 32234424]; aldehyde [PMID 25014914]; all-trans-retinoic acid [PMID 23830798]; aristolochic acid A [PMID 33212167]; baricitinib [PMID 23968543]; butanal [PMID 26079696]; calcitriol [PMID 21592394]; cyclosporin A [PMID 22147139]; paracetamol [PMID 27761495, 29067470]; pentanal [PMID 26079696]; progesterone [PMID 17404688]; propanal [PMID 26079696]; rotenone [PMID 29955902]; sodium arsenite [PMID 12727804, 28595984]; testosterone [PMID 21592394]; tofacitinib [PMID 21844139, 23968543]; zoledronic acid [PMID 24714768].